MNXR182874: 1-acylglycerol acylhydrolase

Reaction: Glyceride + H2O = Fatty acid + glycerol
Not balanced or not checked.

The same reaction in each source database:
- ModelSEED rxn39293 (1-acylglycerol acylhydrolase): H2O + Glyceride = H+ + Glycerol + Fatty acid
